# NCAM1
Organism: Homo sapiens
Protein name: Neural cell adhesion molecule 1

Ligands in cell-cell communication lists:
ARTN (Artemin): listed by Cellinker (via LIANA), ConnectomeDB2025, NicheNet v1, NicheNet v2; inferred from the human pair; predicted; PMID 30853893
GDNF (Glial cell line-derived neurotrophic factor): listed by CellPhoneDB (via LIANA), ConnectomeDB2025, NicheNet v1, NicheNet v2; inferred from the human pair; predicted; PMID 12837245
NCAM1 (Neural cell adhesion molecule 1): listed by CellChatDB v2, ConnectomeDB2025, NicheNet v1, NicheNet v2; NCAM signalling; cell-cell contact; KEGG: hsa04514; PMID 15118102, 16510522
L1CAM (Neural cell adhesion molecule L1): listed by Baccin 2019 (via LIANA), NicheNet v1, NicheNet v2
PTPRZ1 (Receptor-type tyrosine-protein phosphatase zeta): listed by Baccin 2019 (via LIANA), NicheNet v2, connectomeDB2020; plasma membrane ligand; PMID 9117260
ROBO1 (Roundabout homolog 1): listed by Baccin 2019 (via LIANA), HPMR (via LIANA), NicheNet v2; most lists have ligand and receptor the other way round
ROBO3 (Roundabout homolog 3): listed by Baccin 2019 (via LIANA), ConnectomeDB2025, HPMR (via LIANA); most lists have ligand and receptor the other way round; PMID 16226035
AGRN (Agrin): listed by ConnectomeDB2025, NicheNet v1; inferred from the human pair; predicted; PMID 8807193
CNTN2 (Contactin-2): listed by ConnectomeDB2025, NicheNet v1; predicted; PMID 12139915
PRNP (Alternative prion protein): listed by ConnectomeDB2025, NicheNet v2; inferred from the human pair; PMID 11743735
APP (Amyloid-beta precursor protein): listed by NicheNet v1; predicted
BDNF (Neurotrophic factor BDNF precursor form): listed by NicheNet v1; predicted
CLEC2L (C-type lectin domain family 2 member L): listed by NicheNet v2
CNTN1 (Contactin-1): listed by ConnectomeDB2025; inferred from the human pair; PMID 12139915
COL4A1 (Collagen alpha-1(IV) chain): listed by NicheNet v1; predicted
FGFR1 (Fibroblast growth factor receptor 1): listed by Baccin 2019 (via LIANA); most lists have ligand and receptor the other way round
FGFR2 (Fibroblast growth factor receptor 2): listed by Baccin 2019 (via LIANA); most lists have ligand and receptor the other way round
MDK (Midkine): listed by NicheNet v1; predicted
NCAN (Neurocan core protein): listed by ConnectomeDB2025; PMID 29670169, 7513709
NPTN (Neuroplastin): listed by Cellinker (via LIANA)
NRTN (Neurturin): listed by NicheNet v1; predicted
PSPN (Persephin): listed by NicheNet v1; predicted